Organism: Corynebacterium jeikeium (strain K411)

Sub-pathway: D-glyceraldehyde 3-phosphate and acetaldehyde from 2-deoxy-alpha-D-ribose 1-phosphate
Step 2 of 2: Deoxyribose-phosphate aldolase, gene deoC (jk1923), UniProt Q4JSV3, EC 4.1.2.4
  2-deoxy-D-ribose 5-phosphate = D-glyceraldehyde 3-phosphate + acetaldehyde [RHEA:12821]
  Location: Cytoplasm
  Evidence for the pathway: by sequence model

Pathway: 2-deoxy-D-ribose 1-phosphate degradation (carbohydrate degradation) in Corynebacterium jeikeium (strain K411).
